Protein complexes predicted from mass spectrometry experiments, hu.MAP 3.0, confidence level 1 of 6 (1 is the highest)
Organism: Homo sapiens
Each line gives the genes, then the name.

SDHA, SDHAF2, MOCS1 -> Complex 04600.1
Q96L11, KLHL11 -> Complex 04601.1
DDX42, ORC6 -> Complex 04602.1
FOLH1, NAALAD2 -> Complex 04603.1
MYCBP2, PCDH10 -> Complex 04604.1
ZBTB8A, PNMA5 -> Complex 04605.1
CATSPER4, TRAF4 -> Complex 04606.1
RBFOX3, SACK1F -> Complex 04607.1
ACP5, TAS2R14 -> Complex 04608.1
LGALS9B, ANO1 -> Complex 04609.1
MYDGF, FKBP10 -> Complex 04610.1
GLI3, SKP2 -> Complex 04611.1
GOT1, ANXA8L1, GOT1L1 -> Complex 04612.1
NPPB, NUDT6, TEPSIN, ISCA1 -> Complex 04613.1
EFCAB14, LGALS1, ACE, CR2, CD9, ITGA1, NECTIN1, IGDCC4, MEGF9, PTGFRN, NAGPA -> Complex 04614.1
UBE2D1, RNF25 -> Complex 04615.1
SHPRH, RBBP7 -> Complex 04616.1
ZYG11A, FEZ1 -> Complex 04617.1
SSC5D, GCC2 -> Complex 04618.1
ANO9, ANO4 -> Complex 04619.1
TIMM44, GNAL, RIC8B, MAGED2 -> Complex 04620.1
CASTOR2, CASTOR1, RMC1, PLAAT4 -> Complex 04621.1
IGFBP1, ZNF664 -> Complex 04622.1
TUBA3C, PLCG2 -> Complex 04623.1
RCBTB2, RCBTB1 -> Complex 04624.1
PPP1R15B, CYP19A1 -> Complex 04625.1
SNRK, CAMK2A -> Complex 04626.1
ATE1, QKI, REG4 -> Complex 04627.1
ADORA3, TSPO -> Complex 04628.1
PLD2, CISD3, ZNF865, ZNF142, ARHGEF39, ZNF775, CACNG5 -> Complex 04629.1
GOLT1A, TTYH3 -> Complex 04630.1
DNAI3, GORASP1 -> Complex 04631.1
IQCE, TTC23L, RFFL -> Complex 04632.1
EHD4, EHD1 -> Complex 04633.1
ZNHIT1, H2AZ1, SRCAP, BAHD1, H2BC1 -> Complex 04634.1
CASP2, ZSWIM7, SWSAP1 -> Complex 04635.1
TARBP1, PNPLA8 -> Complex 04636.1
DCT, GLB1L2 -> Complex 04637.1
DEFB135, ATRNL1 -> Complex 04638.1
CEP76, MAP10 -> Complex 04639.1
